L-threonine biosynthesis in Limosilactobacillus fermentum (strain NBRC 3956 / LMG 18251) (Lactobacillus fermentum)

Class: Amino-acid biosynthesis

Sub-pathway: L-threonine from L-aspartate
Step 4 of 5: Homoserine kinase, gene thrB (LAF_1146), UniProt B2GCV0, EC 2.7.1.39
  L-homoserine + ATP = O-phospho-L-homoserine + ADP + H(+) [RHEA:13985]
  Location: Cytoplasm
  Function: Catalyzes the ATP-dependent phosphorylation of L-homoserine to L-homoserine phosphate.
  Evidence for the pathway: by sequence model
